Ortholog: benzoate/toluate 1,2-dioxygenase subunit alpha
KEGG ortholog K05549
Symbol: benA-xylX
EC: 1.14.12.10, 1.14.12.-

Reactions catalysed
* Toluate + Oxygen + NADH + H+ <=> cis-1,2-Dihydroxy-4-methylcyclohexa-3,5-diene-1-carboxylate + NAD+ (R05290)
* Toluate + Oxygen + NADPH + H+ <=> cis-1,2-Dihydroxy-4-methylcyclohexa-3,5-diene-1-carboxylate + NADP+ (R05291)
* o-Toluate + Oxygen + NADH + H+ <=> 1,2-Dihydroxy-6-methylcyclohexa-3,5-dienecarboxylate + NAD+ (R05428)
* Benzoate + NADH + H+ + Oxygen <=> (1R,6S)-1,6-Dihydroxycyclohexa-2,4-diene-1-carboxylate + NAD+ (R05621)
* Benzoate + NADPH + H+ + Oxygen <=> (1R,6S)-1,6-Dihydroxycyclohexa-2,4-diene-1-carboxylate + NADP+ (R05622)
* m-Methylbenzoate + NADH + Oxygen + H+ <=> 1,6-Dihydroxy-5-methylcyclohexa-2,4-dienecarboxylate + NAD+ (R05665)
* 2-Fluorobenzoate + NADH + H+ + Oxygen <=> 2-Fluorocyclohexadiene-cis,cis-1,2-diol-1-carboxylate + NAD+ (R08100)
* 2-Fluorobenzoate + NADH + H+ + Oxygen <=> 6-Fluorocyclohexadiene-cis,cis-1,2-diol-1-carboxylate + NAD+ (R08101)
* 3-Fluorobenzoate + NADH + Oxygen + H+ <=> 3-Fluorocyclohexadiene-cis,cis-1,2-diol-1-carboxylate + NAD+ (R08108)
* 3-Fluorobenzoate + NADH + H+ + Oxygen <=> 5-Fluorocyclohexadiene-cis,cis-1,2-diol-1-carboxylate + NAD+ (R08109)
* 4-Fluorobenzoate + NADH + H+ + Oxygen <=> 4-Fluorocyclohexadiene-cis,cis-1,2-diol-1-carboxylate + NAD+ (R08110)

Pathways
* Benzoate degradation (map00362)
* Fluorobenzoate degradation (map00364)
* Xylene degradation (map00622)
* Metabolic pathways (map01100)
* Microbial metabolism in diverse environments (map01120)
* Degradation of aromatic compounds (map01220)

Modules
* Benzoate degradation, benzoate => catechol / methylbenzoate => methylcatechol (M00551)

Functional classification
* Enzymes > 1. Oxidoreductases > 1.14  Acting on paired donors, with incorporation or reduction of molecular oxygen > 1.14.12  With NADH or NADPH as one donor, and incorporation of two atoms of oxygen into the other donor > 1.14.12.10  benzoate 1,2-dioxygenase
* Dioxygenases [br01602.html] > Dioxygenases in aromatic ring cleavage

Genes in model organisms
* Pseudomonas aeruginosa PAO1: xylX

Cross-references
* COG: COG4638
* GO: 0018623 0018611

References
* Neidle E et al. cis-diol dehydrogenases encoded by the TOL pWW0 plasmid xylL gene and the Acinetobacter calcoaceticus chromosomal benD gene are members of the short-chain alcohol dehydrogenase superfamily. Eur J Biochem 204:113-20 (1992) PMID:1740120
* Harayama S et al. Potential DNA slippage structures acquired during evolutionary divergence of Acinetobacter calcoaceticus chromosomal benABC and Pseudomonas putida TOL pWW0 plasmid xylXYZ, genes encoding benzoate dioxygenases. J Bacteriol 173:7540-8 (1991) PMID:1938949
